Pathway figure: Superoxide radical degradation pathway
Paper: Oxidative Stress in Genetic Cataract Formation. James Fielding Hejtmancik, et al. Antioxidants (Basel). 2024 Nov;13(11). PMC11591473, F3

Caption: Schematic diagram of the superoxide radical degradation pathway. Genes associated with age-related cataracts are shaded gray
